Relations of Homo sapiens DNAAF2 in Comparative Toxicogenomics Database, through Pathway Commons

DNAAF2 is affected by (-)-epigallocatechin 3-gallate [PMID 22079256]; Rosiglitazone [PMID 20847119]; benzo[a]pyrene [PMID 21632981, 30157460]; butanal [PMID 30002397]; copper(II) sulfate [PMID 19549813]; cyclosporin A [PMID 25562108]; diazinon [PMID 22964155]; ethyl methanesulfonate [PMID 23649840]; formaldehyde [PMID 20655997]; gold molecular entity [PMID 34973136]; heptanal [PMID 30002397]; hexanal [PMID 30002397]; methyl methanesulfonate [PMID 23649840]; nonanal [PMID 30002397]; octanal [PMID 30002397]; paracetamol [PMID 21420995]; pentanal [PMID 30002397]; pioglitazone [PMID 20847119]; potassium chromate [PMID 22079256]; progesterone [PMID 18070364]; propanal [PMID 30002397]; quercetin [PMID 21632981]; sunitinib [PMID 31533062]; temozolomide [PMID 31758290]; tert-butyl hydroperoxide [PMID 20847119].
DNAAF2 is affected by trichostatin A [PMID 28542535]; troglitazone [PMID 20847119]; urethane [PMID 28818685]; valproic acid [PMID 29154799].